Wnt activity is necessary for heart development and becomes very low in the adult heart
The Mingle-Mangle of Wnt Signaling and Extracellular Vesicles: Functional Implications for Heart Research. Julia Christina Gross, et al. Front Cardiovasc Med. 2018;5:10. PMC5850280, F1

Wnt activity is necessary for heart development and becomes very low in the adult heart. Upon stress, Wnt signaling components are upregulated in different heart cells. Transcriptional dependent-canonical Wnt signaling is known to be activated in CPCs, epicardial-derived cells (EPDCs), fibroblasts (FBs), cardiomyocytes (CMs), endothelial (EC) and smooth muscle cells (,). Non-canonical Wnt components are mainly upregulated in Macrophages (MΦ) and FBs. Wnt1 secretion from EPDCs and FB promotes FB expansion and fibrosis (); Wnt5a secretion from FB promotes CM-hypertrophy and fibrosis (,); Wnt5a secretion from macrophages (MΦ) induces inflammation and insulin resistance leading to cardiovascular complications (,). Secreted frizzled-related protein 5 (Sfrp5) by healthy adipocytes inhibits Wnt5a function from MΦ. The presence of unhealthy adipocytes with reduced Sfrp5 secretion increased Wnt5a activity (,). Wnt10b from healthy adipocytes balances adipocytes growth (). CMs-secreted Wnt Inhibitory Factor 1 (WIF1) reduces Wnt5a activity and may affect CPCs proliferation (). Secreted Wnt1, Wnt3a, Wnt5a as well as activation of Wnt/β-catenin induced by CPCs stimulate angiogenesis (). Exosomes derived from cardiomyocytes (CMs) showed ability to reprogram fibroblasts (FBs) in vitro (,). MiR-233 upregulates Wnt5a expression and miR-223 can be found in exosomes (), thus Wnt5a regulation in cardiac failure may involve exosomal trafficking. Exosomes derived from adipocyte-derived mesenchymal stem cells (MSCs) was shown to activate Wnt/β-catenin signaling pathway, which may affect CM survival and constrains adipogenesis (). Exosomes derived from umbilical cord MSCs showed a pro-angiogenic effect by delivering Wnt4 and activating Wnt/β-catenin signaling in endothelial cells (ECs) (). Exosomes secreted from human induced pluripotent cells (iPSCs) showed protective effects on ischemic myocardium ().

Candidate Homo sapiens genes, from OCR of the figure and alias matching: WIF1, CTNNB1, MSC
